# biphenyl,NADH:oxygen oxidoreductase (2,3-hydroxylating)
KEGG reaction R05264

## Equation
Biphenyl + Oxygen + NADPH + H+ <=> cis-2,3-Dihydro-2,3-dihydroxybiphenyl + NADP+

## Compounds
- NADPH (C00005, C21H30N7O17P3)
- NADP+ (C00006, C21H29N7O17P3)
- Oxygen (C00007, O2)
- H+ (C00080, H)
- Biphenyl (C06588, C12H10)
- cis-2,3-Dihydro-2,3-dihydroxybiphenyl (C06589, C12H12O2)

## Substrate-product pairs
- NADPH / NADP+ (RC00001)
- Biphenyl / cis-2,3-Dihydro-2,3-dihydroxybiphenyl (RC00098)

## Pathways
- Dioxin degradation (map00621)
- Metabolic pathways (map01100)
- Microbial metabolism in diverse environments (map01120)
- Degradation of aromatic compounds (map01220)

## Modules
- Biphenyl degradation, biphenyl => 2-oxopent-4-enoate + benzoate (M00543)

## Enzymes
- biphenyl 2,3-dioxygenase (EC 1.14.12.18)

## Orthologs
- biphenyl 2,3-dioxygenase subunit alpha (bphAa, bphA1, K08689)
- biphenyl 2,3-dioxygenase subunit beta (bphAb, bphA2, K15750)
- biphenyl 2,3-dioxygenase ferredoxin component (bphAc, bphA3, K18087)
- biphenyl 2,3-dioxygenase ferredoxin reductase component (bphAd, bphA4, K18088)
